HIF1AN (hypoxia inducible factor 1, alpha subunit inhibitor)
Signalling relations curated in SPIKE. Organism: Homo sapiens.

- Downstream: HIF1AN inhibits (-) the regulation of HIF-1 by CREBBP by hydroxylation, acting on HIF1A [Kim 2003, PMID 12573436]
- Downstream: HIF1AN inhibits (-) the regulation of HIF by CREBBP by hydroxylation, acting on HIF1A [Kim 2003, PMID 12573436]
- Downstream: HIF1AN inhibits (-) HIF alpha by hydroxylation, acting on EPAS1 [Kim 2003, PMID 12573436]
- Downstream: HIF1AN inhibits (-) the regulation of HIF-1 by EP300 by hydroxylation, acting on EP300 [Kim 2003, PMID 12573436]
- Downstream: HIF1AN inhibits (-) the regulation of HIF by EP300 by hydroxylation, acting on EP300 [Kim 2003, PMID 12573436]
- Interacts with: ASB9 (IP) [PMID 16189514]; HIF1A (IP) [PMID 12446723, 16189514, 19071119]; HDAC3 (IP) [PMID 16189514]; LMLN (Y2H) [PMID 16189514]; EPAS1 [PMID 12080085]; HDAC1 (IP) [PMID 16189514]; INVS (IP) [PMID 16189514]; FBF1 (Y2H) [PMID 16189514]; ASB13 (IP) [PMID 16189514]